Schematic structures of mTORC1 pathway genes with the position of point variants found in our patients
Peri‐ictal respiratory dysfunction: Expanding the association between mTOR pathway disorders and ictal central apnea. Margherita Burani, et al. Epilepsia. 2025 Sep 19;66(11). PMC12661263, F1

(A) Schematic structures of mTORC1 pathway genes with the position of point variants found in our patients. Variants indicated in black are nonsense or frameshift mutations, variants in orange are predicted to alter mRNA splicing, and missense variants are underlined. The microdeletion detected in Patient PR_01, encompassing the entire NPRL3 gene, is not represented. All mutations are classified as pathogenic or likely pathogenic according to the American College of Medical Genetics and Genomics criteria, except c.1232G>T in NPRL3 and c.2579A>T in MTOR, both classified as variants of uncertain significance. (B) Pedigrees of families with the proband indicated by an arrow. Individuals with a mutation are indicated by m/+, and individuals negative for the mutation are indicated by +/+. Unknown family member are identified by n. (C) Two minutes of long‐term polysomnography showing a left onset seizure with frontotemporal rhythmic activity evolving to 3–4‐Hz spike and waves lasting approximately 40 s, followed by slow activity for approximately 30 min. The seizure onset and offset are marked with purple asterisks. The respiratory trace shows a breath stop of approximately 30 s followed by respiratory irregularity. The patient was sitting on her bed and was using the phone. Clinically, she stopped and presented tonic head right deviation. Called by the technician, she did not answer or carry out orders. The patient later reported no awareness of the episode

Text mining of the figure suggests these Homo sapiens genes: MTOR, DEPDC5, NPRL3
